CUL3: innate immunity interactions
Curated in InnateDB. Organism: Homo sapiens.

APP interacts with CUL3 (physical association). protein array, PMID 21832049
ARMC5 interacts with CUL3 (physical association). affinity chromatography technology, PMID 21145461; anti tag coimmunoprecipitation, epithelial cell, embryonic kidney cell line, PMID 21145461
CAND1 interacts with CUL3 (physical association). anti tag coimmunoprecipitation, epithelial cell, cervical cancer cell line, PMID 12609982; affinity chromatography technology, PMID 12609982; affinity chromatography technology, PMID 21249194; affinity chromatography technology, PMID 21145461; affinity chromatography technology, PMID 22013077; affinity chromatography technology, PMID 22405651
CUL3 interacts with APPBP2 (physical association). anti tag coimmunoprecipitation, epithelial cell, embryonic kidney cell line, PMID 21145461
CUL3 interacts with BTBD1 (physical association). affinity chromatography technology, PMID 17543862; affinity chromatography technology, PMID 21145461; affinity chromatography technology, PMID 19295130; anti tag coimmunoprecipitation, epithelial cell, embryonic kidney cell line, PMID 21145461; affinity chromatography technology, PMID 19995937; affinity chromatography technology, PMID 25011449
CUL3 interacts with BTBD2 (physical association). affinity chromatography technology, PMID 19295130; affinity chromatography technology, PMID 17543862; affinity chromatography technology, PMID 21145461; anti tag coimmunoprecipitation, epithelial cell, embryonic kidney cell line, PMID 21145461; affinity chromatography technology, PMID 19995937
CUL3 interacts with COPS5 (physical association). affinity chromatography technology, PMID 19615732; affinity chromatography technology, PMID 21145461; affinity chromatography technology, PMID 22013077; affinity chromatography technology, PMID 19295130; anti tag coimmunoprecipitation, epithelial cell, embryonic kidney cell line, PMID 21145461
CUL3 interacts with COPS6 (physical association). affinity chromatography technology, PMID 19615732; affinity chromatography technology, PMID 21145461; affinity chromatography technology, PMID 19295130; anti tag coimmunoprecipitation, epithelial cell, embryonic kidney cell line, PMID 21145461
CUL3 interacts with KBTBD2 (physical association). affinity chromatography technology, PMID 21145461; anti tag coimmunoprecipitation, epithelial cell, embryonic kidney cell line, PMID 21145461
CUL3 interacts with KBTBD7 (physical association). affinity chromatography technology, PMID 20562859; affinity chromatography technology, PMID 21145461; anti tag coimmunoprecipitation, epithelial cell, embryonic kidney cell line, PMID 21145461
CUL3 interacts with KLHDC10 (physical association). anti tag coimmunoprecipitation, epithelial cell, embryonic kidney cell line, PMID 21145461
CUL3 interacts with KLHDC2 (physical association). anti tag coimmunoprecipitation, epithelial cell, embryonic kidney cell line, PMID 21145461
CUL3 interacts with KLHDC3 (physical association). anti tag coimmunoprecipitation, epithelial cell, embryonic kidney cell line, PMID 21145461
CUL3 interacts with KLHL12 (physical association). affinity chromatography technology, PMID 16547521; affinity chromatography technology, PMID 18303015; affinity chromatography technology, PMID 17543862; affinity chromatography technology, PMID 21145461; affinity chromatography technology, PMID 19295130; anti tag coimmunoprecipitation, epithelial cell, embryonic kidney cell line, PMID 21145461
CUL3 interacts with KLHL23 (physical association). affinity chromatography technology, PMID 21145461; anti tag coimmunoprecipitation, epithelial cell, embryonic kidney cell line, PMID 21145461
CUL3 interacts with KLHL24 (physical association). affinity chromatography technology, PMID 21145461; anti tag coimmunoprecipitation, epithelial cell, embryonic kidney cell line, PMID 21145461
CUL3 interacts with KLHL26 (physical association). affinity chromatography technology, PMID 21145461; anti tag coimmunoprecipitation, epithelial cell, embryonic kidney cell line, PMID 21145461
CUL3 interacts with KLHL36 (physical association). affinity chromatography technology, PMID 21145461; anti tag coimmunoprecipitation, epithelial cell, embryonic kidney cell line, PMID 21145461
CUL3 interacts with KLHL9 (physical association). affinity chromatography technology, PMID 19995937; affinity chromatography technology, PMID 17543862; affinity chromatography technology, PMID 19295130; affinity chromatography technology, PMID 21145461; anti tag coimmunoprecipitation, epithelial cell, embryonic kidney cell line, PMID 21145461
CUL3 interacts with LRR1 (physical association). anti tag coimmunoprecipitation, epithelial cell, embryonic kidney cell line, PMID 21145461; affinity chromatography technology, PMID 25011449
CUL3 interacts with LRRC14 (physical association). anti tag coimmunoprecipitation, epithelial cell, embryonic kidney cell line, PMID 21145461
CUL3 interacts with TCEB2 (physical association). affinity chromatography technology, PMID 21145461; anti tag coimmunoprecipitation, epithelial cell, embryonic kidney cell line, PMID 21145461
CUL3 interacts with VHL (physical association). anti tag coimmunoprecipitation, epithelial cell, embryonic kidney cell line, PMID 21145461
CUL3 interacts with ZYG11B (physical association). anti tag coimmunoprecipitation, epithelial cell, embryonic kidney cell line, PMID 21145461
CUL3 physically associates with CUL3 (physical association). anti tag coimmunoprecipitation, embryonic kidney cell line, PMID 17254749; affinity chromatography technology, PMID 17192413; affinity chromatography technology, PMID 21145461; affinity chromatography technology, PMID 22911784
DCUN1D1 interacts with CUL3 (physical association). affinity chromatography technology, PMID 18826954; affinity chromatography technology, PMID 21145461; anti tag coimmunoprecipitation, epithelial cell, embryonic kidney cell line, PMID 21145461; affinity chromatography technology, PMID 24192928; affinity chromatography technology, PMID 19617556; anti tag coimmunoprecipitation, PMID 19617556
KBTBD6 interacts with CUL3 (physical association). affinity chromatography technology, PMID 21145461; affinity chromatography technology, PMID 19295130; anti tag coimmunoprecipitation, epithelial cell, embryonic kidney cell line, PMID 21145461
KCTD10 interacts with CUL3 (physical association). affinity chromatography technology, PMID 21145461; affinity chromatography technology, PMID 19295130; anti tag coimmunoprecipitation, epithelial cell, embryonic kidney cell line, PMID 21145461
KEAP1 interacts with CUL3 (physical association). anti tag coimmunoprecipitation, embryonic kidney cell line, PMID 17439941; affinity chromatography technology, PMID 17439941; affinity chromatography technology, PMID 15983046; affinity chromatography technology, PMID 17822677; affinity chromatography technology, PMID 15282312; affinity chromatography technology, PMID 15367669; affinity chromatography technology, PMID 15601839; affinity chromatography technology, PMID 15572695; affinity chromatography technology, PMID 16790436; affinity chromatography technology, PMID 18417180; affinity chromatography technology, PMID 18251510; affinity chromatography technology, PMID 20599909; affinity chromatography technology, PMID 20865015; affinity chromatography technology, PMID 20421418; affinity chromatography technology, PMID 19818716; affinity chromatography technology, PMID 20027226; affinity chromatography technology, PMID 20534351; affinity chromatography technology, PMID 22558124; affinity chromatography technology, PMID 22245129; affinity chromatography technology, PMID 21145461; affinity chromatography technology, PMID 22911784; affinity chromatography technology, PMID 21357422; affinity chromatography technology, PMID 24127568; affinity chromatography technology, PMID 24322982; affinity chromatography technology, PMID 22448038
KLHDC5 interacts with CUL3 (physical association). affinity chromatography technology, PMID 19261606; affinity chromatography technology, PMID 21145461; affinity chromatography technology, PMID 19295130; anti tag coimmunoprecipitation, epithelial cell, embryonic kidney cell line, PMID 21145461; affinity chromatography technology, PMID 25011449
KLHL13 interacts with CUL3 (physical association). affinity chromatography technology, PMID 19995937; affinity chromatography technology, PMID 17543862; affinity chromatography technology, PMID 21145461; affinity chromatography technology, PMID 19295130; anti tag coimmunoprecipitation, epithelial cell, embryonic kidney cell line, PMID 21145461
KLHL15 interacts with CUL3 (physical association). affinity chromatography technology, PMID 21145461; affinity chromatography technology, PMID 23135275; anti tag coimmunoprecipitation, epithelial cell, embryonic kidney cell line, PMID 21145461
KLHL22 interacts with CUL3 (physical association). affinity chromatography technology, PMID 17543862; affinity chromatography technology, PMID 21145461; affinity chromatography technology, PMID 19295130; anti tag coimmunoprecipitation, epithelial cell, embryonic kidney cell line, PMID 21145461; affinity chromatography technology, PMID 19995937
KLHL8 interacts with CUL3 (physical association). affinity chromatography technology, PMID 21145461; anti tag coimmunoprecipitation, epithelial cell, embryonic kidney cell line, PMID 21145461
NEDD8 interacts with CUL3 (physical association). affinity chromatography technology, PMID 16620772; affinity chromatography technology, PMID 17192413; affinity chromatography technology, PMID 18274552; affinity chromatography technology, PMID 18247557; affinity chromatography technology, PMID 21145461; affinity chromatography technology, PMID 17543862; affinity chromatography technology, PMID 16503656; anti tag coimmunoprecipitation, epithelial cell, embryonic kidney cell line, PMID 21145461; affinity chromatography technology, PMID 24654937; affinity chromatography technology, PMID 19617556; affinity chromatography technology, PMID 25250572
TCEB1 interacts with CUL3 (physical association). affinity chromatography technology, PMID 21145461; anti tag coimmunoprecipitation, epithelial cell, embryonic kidney cell line, PMID 21145461